Organism: Homo sapiens

Receptors in cell-cell communication lists:
CXCR3 (C-X-C chemokine receptor type 3): listed by Kirouac 2010

Ligand: CXCL11 (I-TAC)